Signaling pathways activated by cytokine receptor binding
Myeloproliferative neoplasms and the JAK/STAT signaling pathway: an overview. Renata Mendes de Freitas, et al. Rev Bras Hematol Hemoter. 2015 Sep-Oct;37(5):348-353. PMC4685044, F1

Signaling pathways activated by cytokine receptor binding. PI3K, Akt and STAT are activated after the phosphorylation of JAK2. The active negative feedback regulatory proteins complete the activation pathways. Such control is ineffective in the presence of a mutation in the JH2 domain of JAK2. PI3K: phosphoinositide 3-kinase; Akt: protein kinase B; STAT: signal transducers and activators of transcription; JAK2: Janus kinase 2; EPO-R: erythropoietin receptor; SOCS: suppressors of cytokine signaling; Bcl-XL: B-cell lymphoma-extra-large; Myc: myelocytomatosis oncogene.

Possible Homo sapiens genes, matched automatically to the figure's text: JAK2, STAT3, MYC
